2-hydroxy-2-methylpropanenitrile = acetone + hydrogen cyanide
Rhea reaction RHEA:11932

Left side:
- 2-hydroxy-2-methylpropanenitrile: CHEBI:15348; formula C4H7NO, charge 0; SMILES CC(C)(O)C#N
Right side:
- acetone: CHEBI:15347; formula C3H6O, charge 0; SMILES CC(C)=O
- hydrogen cyanide: CHEBI:18407; formula CHN, charge 0; SMILES C#N
Reaction SMILES (left to right): CC(C)(O)C#N>>CC(C)=O.C#N
Status: approved, chemically balanced.
Cross-references: MetaCyc ACETONE-CYANHYDRIN-LYASE-RXN; M-CSA M0217; KEGG R01553

Enzymes curated in Swiss-Prot (2 proteins, 2 organisms):
- Hevea brasiliensis (Para rubber tree) (Siphonia brasiliensis): HNL, (S)-hydroxynitrile lyase (P52704; physiological direction left-to-right; experimental)
- Manihot esculenta (Cassava) (Jatropha manihot): HNL, (S)-hydroxynitrile lyase (P52705; physiological direction left-to-right; experimental; PMID:11316882, PMID:11742123, PMID:8203915, PMID:8824213)

Literature: PMID:14998991
